SynGO synapse annotation of Abhd17b
GO-CAM causal activity model. Organism: Rattus norvegicus.
Rationale: Figure 3: "Subcellular distribution of ABHD17" Fig.3D: "ABHD17 proteins show a very similar distribution pattern to TfR, which was colocalized with ABHD17 on the recycling endosomes (Fig. 3B,D) and is recycled between the cytoplasm and plasma membrane in the dendritic spine (Kennedy et al., 2010).". Experimental description: "Differential subcellular distribution of FLAG-tagged ABHD proteins and Lypla2. Note that some populations of ABHD17A localized at the postsynaptic membranes labeled by pan-Shank antibody (red) in 14 DIV rat hippocampal neurons." - "The cDNAs of rat ...ABHD17A (NM_001006983), ... ABHD17B (NM_146096), ABHD17C (NM_133722), ..."

Annotated activities:
1. activity of Abhd17b [PMID 27307232]
   occurs in: postsynaptic recycling endosome membrane (part of glutamatergic synapse (part of hippocampal formation)) [PMID 27307232]

Gene products: Abhd17b